tRNA-pseudouridine32 (cpd28582) in ModelSEED biochemistry

formula C9H10N2O12P2R2, charge -2; SMILES *OP(=O)([O-])OC[C@H]1O[C@@H](c2c[nH]c(=O)[nH]c2=O)[C@H](O)[C@@H]1OP(=O)([O-])O*

Synonyms: a pseudouridine32 in tRNA; a tRNA pseudouridine32

MetaCyc tRNA-pseudouridine32

Formed in:
- tRNA-uridine32 <=> tRNA-pseudouridine32 (rxn22182, EC 5.4.99.28)
- Uridine32-in-tRNA <=> tRNA-pseudouridine32 (rxn46946, EC 5.4.99.28)